Curated chemical-gene interactions, Comparative Toxicogenomics Database
Organism: Homo sapiens

The compound results in increased expression of mRNA:
- CYP11B2, CYP17A1, CYP19A1, CYP1A1, HSD3B2, MC2R (PMID 23665424)
- MIR29A, MIR4654, MIR4715, MIR6720 (PMID 28007639)
- ALPP (PMID 32328700)
- IL10 (PMID 39725263)

The compound results in decreased activity of protein:
- TOP2A, TOP2B (PMID 27422292)
- AR (PMID 27481073)
- CSNK2A1 (PMID 32328700)
- GSR (PMID 25827405)

The compound results in increased expression of protein:
- CD68, CD83, CD86 (PMID 26341179)
- PGR (PMID 23665424)
- TP53 (PMID 22542754)

The compound results in increased activity of protein:
- CASP3, CASP9 (PMID 22542754)

The compound affects the localization of mRNA:
- GSTA1, GSTA2 (PMID 23154127)

The compound results in increased secretion of protein:
- IL6, TNF (PMID 26341179)

The compound metabolite results in decreased activity of protein:
- TOP2A, TOP2B (PMID 27422292)

The compound affects the activity of protein:
- CYP1A1 (PMID 26474839)

The compound affects the expression of mRNA:
- CYP1A1 (PMID 26474839)

The compound results in increased expression of protein modified form:
- H2AX (PMID 26341179)

The compound affects the localization of protein:
- NFE2L2 (PMID 23154127)

The compound results in decreased expression of mRNA:
- NR0B1 (PMID 23665424)

Interactions in context:
- [the compound co-treated with altertoxin II co-treated with 2-methyl-2H-pyrazole-3-carboxylic acid (2-methyl-4-o-tolylazophenyl)amide] affects the localization of AHR protein (PMID 35405071)
- [the compound co-treated with altertoxin II] promotes the reaction [IL1B protein affects the localization of AHR protein] (PMID 35405071)
- the compound inhibits the reaction [altertoxin II affects the localization of AHR protein] (PMID 35405071)
- the compound promotes the reaction [IL1B protein affects the localization of AHR protein] (PMID 35405071)
- the compound affects the reaction [altertoxin II affects the reaction [IL1B protein affects the secretion of CXCL8 protein]] (PMID 35405071)
- the compound affects the reaction [IL1B protein affects the expression of CXCL8 mRNA] (PMID 35405071)
- the compound affects the reaction [IL1B protein affects the secretion of CXCL8 protein] (PMID 35405071)
- the compound inhibits the reaction [3-aminopyridine-2-carboxaldehyde thiosemicarbazone results in increased secretion of CXCL8 protein] (PMID 39725263)
- altertoxin II affects the reaction [the compound affects the reaction [IL1B protein affects the secretion of CXCL8 protein]] (PMID 35405071)
- [altertoxin II co-treated with the compound] affects the reaction [IL1B protein affects the expression of CXCL8 mRNA] (PMID 35405071)
- 3-aminopyridine-2-carboxaldehyde thiosemicarbazone inhibits the reaction [the compound results in increased expression of IL10 mRNA] (PMID 39725263)
- Oxaliplatin inhibits the reaction [the compound results in increased expression of IL10 mRNA] (PMID 39725263)
- 2-methyl-2H-pyrazole-3-carboxylic acid (2-methyl-4-o-tolylazophenyl)amide affects the reaction [the compound affects the reaction [IL1B protein affects the expression of ITGB1 mRNA]] (PMID 35405071)
- 2-methyl-2H-pyrazole-3-carboxylic acid (2-methyl-4-o-tolylazophenyl)amide affects the reaction [[the compound co-treated with altertoxin II] affects the reaction [IL1B protein affects the expression of ITGB1 mRNA]] (PMID 35405071)
- the compound affects the reaction [IL1B protein affects the expression of ITGB1 mRNA] (PMID 35405071)
- the compound affects the reaction [IL1B protein affects the expression of MMP2 mRNA] (PMID 35405071)
- the compound affects the reaction [IL1B protein affects the expression of MMP9 mRNA] (PMID 35405071)
- the compound affects the reaction [IL1B protein affects the expression of TNF mRNA] (PMID 35405071)
- [the compound co-treated with altertoxin II] affects the reaction [IL1B protein affects the expression of ITGB1 mRNA] (PMID 35405071)
- [the compound co-treated with altertoxin II] affects the reaction [IL1B protein affects the expression of MMP9 mRNA] (PMID 35405071)
- [the compound co-treated with altertoxin II] affects the reaction [IL1B protein affects the expression of TJP1 mRNA] (PMID 35405071)
- [the compound co-treated with altertoxin II] affects the reaction [IL1B protein affects the expression of TJP1 protein] (PMID 35405071)
- the compound inhibits the reaction [IL1B protein affects the localization of RELA protein] (PMID 35405071)
- altertoxin II affects the reaction [the compound affects the reaction [IL1B protein affects the expression of MMP2 mRNA]] (PMID 35405071)
- [altertoxin II co-treated with the compound] affects the reaction [IL1B protein affects the expression of TNF mRNA] (PMID 35405071)
- [altertoxin II co-treated with the compound] results in decreased expression of MIR192 mRNA (PMID 28007639)
- [altertoxin II co-treated with the compound] results in increased expression of MIR224 mRNA (PMID 28007639)
- 2-methyl-2H-pyrazole-3-carboxylic acid (2-methyl-4-o-tolylazophenyl)amide inhibits the reaction [the compound affects the localization of NFE2L2 protein] (PMID 35405071)
- 2-methyl-2H-pyrazole-3-carboxylic acid (2-methyl-4-o-tolylazophenyl)amide inhibits the reaction [[the compound co-treated with altertoxin II] affects the localization of NFE2L2 protein] (PMID 35405071)
- [the compound co-treated with altertoxin II] affects the localization of NFE2L2 protein (PMID 35405071)
- Fulvestrant inhibits the reaction [the compound results in increased expression of PGR protein] (PMID 23665424)
- the compound inhibits the reaction [3-aminopyridine-2-carboxaldehyde thiosemicarbazone results in increased activity of RELA protein] (PMID 39725263)
- the compound inhibits the reaction [3-aminopyridine-2-carboxaldehyde thiosemicarbazone results in increased phosphorylation of RELA protein] (PMID 39725263)
- the compound inhibits the reaction [Oxaliplatin results in increased activity of RELA protein] (PMID 39725263)
- the compound inhibits the reaction [Oxaliplatin results in increased phosphorylation of RELA protein] (PMID 39725263)
- [the compound co-treated with altertoxin II] results in increased expression of TJP1 protein (PMID 35405071)

Effects on cell and tissue processes:
- the compound affects the reaction [bisphenol A results in increased alkaline phosphatase activity], in Endometrium, Cell Line, Tumor, Intracellular Space (PMID 31733320)
- the compound promotes the reaction [altertoxin II results in increased cell death], in Hep G2 Cells (PMID 28007639)
- the compound results in increased cell death, in HT29 Cells (PMID 26474839)
- the compound results in increased cell death, in Hep G2 Cells (PMID 26474839, 28007639)
- altertoxin II promotes the reaction [the compound results in increased cell death], in Hep G2 Cells (PMID 28007639)
- [the compound co-treated with 2-methyl-2H-pyrazole-3-carboxylic acid (2-methyl-4-o-tolylazophenyl)amide] affects the reaction [IL1B protein affects cellular metabolic process], in Colon, Epithelial Cells, Cell Line, Transformed (PMID 35405071)
- [the compound co-treated with altertoxin II] affects the reaction [IL1B protein affects cellular metabolic process], in Colon, Epithelial Cells, Cell Line, Transformed (PMID 35405071)
- [the compound co-treated with altertoxin II co-treated with 2-methyl-2H-pyrazole-3-carboxylic acid (2-methyl-4-o-tolylazophenyl)amide] affects the reaction [IL1B protein affects cellular metabolic process], in Colon, Epithelial Cells, Cell Line, Transformed (PMID 35405071)
- the compound results in decreased cellular metabolic process, in Endometrium, Cell Line, Tumor (PMID 31733320)
- [bisphenol A co-treated with the compound] results in decreased cellular metabolic process, in Endometrium, Cell Line, Tumor (PMID 31733320)
- the compound results in increased cellular response to DNA damage stimulus, in Caco-2 Cells (PMID 25827405)
- the compound results in decreased glutathione biosynthetic process, in Caco-2 Cells (PMID 25827405)
- the compound results in decreased glutathione peroxidase activity, in Caco-2 Cells (PMID 25827405)
- the compound affects glutathione transferase activity, in Caco-2 Cells (PMID 25827405)
- the compound results in increased lipid oxidation, in Caco-2 Cells (PMID 25072143)
- the compound results in increased mitotic G2 DNA damage checkpoint signaling, in Macrophages, Cells, Cultured (PMID 26341179)
- [the compound co-treated with the compound monomethyl ether] results in increased negative regulation of cell growth, in HCT116 Cells (PMID 25496143)
- the compound results in increased negative regulation of cell growth, in HCT116 Cells (PMID 25496143)
- [the compound co-treated with the compound monomethyl ether] results in increased negative regulation of cell population proliferation, in HCT116 Cells (PMID 25496143)
- the compound results in increased negative regulation of cell population proliferation, in HCT116 Cells (PMID 25496143)
- the compound results in increased nuclear estrogen receptor activity (PMID 27481073)
- the compound promotes the reaction [zearalenol results in increased positive regulation of alkaline phosphatase activity], in Endometrium, Cell Line, Tumor (PMID 27401186)
- the compound promotes the reaction [Zearalenone results in increased positive regulation of alkaline phosphatase activity], in Endometrium, Cell Line, Tumor (PMID 27401186)
- the compound results in increased positive regulation of alkaline phosphatase activity, in Endometrium, Cell Line, Tumor (PMID 27401186)
- Fulvestrant inhibits the reaction [the compound promotes the reaction [zearalenol results in increased positive regulation of alkaline phosphatase activity]], in Endometrium, Cell Line, Tumor (PMID 27401186)
- Fulvestrant inhibits the reaction [the compound promotes the reaction [Zearalenone results in increased positive regulation of alkaline phosphatase activity]], in Endometrium, Cell Line, Tumor (PMID 27401186)
- Fulvestrant inhibits the reaction [the compound results in increased positive regulation of alkaline phosphatase activity], in Endometrium, Cell Line, Tumor (PMID 27401186)
- [the compound co-treated with the compound monomethyl ether] results in increased positive regulation of apoptotic process, in HCT116 Cells (PMID 25496143)
- the compound results in increased positive regulation of apoptotic process, in HCT116 Cells (PMID 25496143)
- the compound results in decreased positive regulation of autophagosome assembly, in Macrophages, Cells, Cultured (PMID 26341179)
- the compound metabolite results in increased positive regulation of cell death, in Esophagus, Cell Line, Tumor (PMID 27422292)
- the compound results in increased positive regulation of cell death, in Caco-2 Cells (PMID 25072143)
- the compound results in increased positive regulation of cell death, in Esophagus, Cell Line, Tumor (PMID 27422292)
- the compound inhibits the reaction [zearalenol results in increased positive regulation of cell population proliferation], in Endometrium, Cell Line, Tumor (PMID 27401186)
- the compound inhibits the reaction [Zearalenone results in increased positive regulation of cell population proliferation], in Endometrium, Cell Line, Tumor (PMID 27401186)
- the compound results in decreased positive regulation of endocytosis, in Macrophages, Cells, Cultured (PMID 26341179)
- the compound inhibits the reaction [[[Lipopolysaccharides co-treated with IFNG protein] results in increased positive regulation of macrophage activation] which results in increased activity of RELA protein], in THP-1 Cells (PMID 39725263)
- [the compound co-treated with the compound monomethyl ether] results in increased positive regulation of mitochondrial depolarization, in HCT116 Cells (PMID 25496143)
- the compound results in increased positive regulation of mitochondrial depolarization, in HCT116 Cells (PMID 25496143)
- [the compound co-treated with the compound monomethyl ether] results in increased positive regulation of mitochondrial membrane permeability involved in apoptotic process, in HCT116 Cells (PMID 25496143)
- the compound results in increased positive regulation of mitochondrial membrane permeability involved in apoptotic process, in HCT116 Cells (PMID 25496143)
- the compound results in increased positive regulation of monocyte differentiation, in THP-1 Cells (PMID 39725263)
- the compound metabolite results in increased positive regulation of reactive oxygen species biosynthetic process, in Esophagus, Cell Line, Tumor (PMID 27422292)
- the compound results in increased positive regulation of reactive oxygen species biosynthetic process, in Caco-2 Cells (PMID 25072143)
- the compound results in increased positive regulation of reactive oxygen species biosynthetic process, in Esophagus, Cell Line, Tumor (PMID 27422292)
- the compound results in increased positive regulation of superoxide dismutase activity, in Caco-2 Cells (PMID 25072143)
- the compound metabolite results in increased positive regulation of transcription from RNA polymerase II promoter in response to oxidative stress, in Esophagus, Cell Line, Tumor (PMID 27422292)
- the compound results in increased positive regulation of transcription from RNA polymerase II promoter in response to oxidative stress, in Esophagus, Cell Line, Tumor (PMID 27422292)
- the compound results in increased reactive oxygen species biosynthetic process, in Hep G2 Cells (PMID 26474839)
- the compound results in increased reactive oxygen species biosynthetic process, in HT29 Cells (PMID 26474839)
- the compound results in increased reactive oxygen species biosynthetic process, in Esophagus, Cell Line, Tumor (PMID 26474839)

Compound: alternariol (MeSH C005197)
